Kinase or kinase group: SIK
Species: Homo sapiens
Database: Phospho.ELM

Substrates and sites (1):
- IRS1 (insulin receptor substrate 1): S794
